Pathway figure: Shaping neurons: Long and short range effects of mature and proBDNF signalling upon neuronal structure
Paper: Shaping neurons: Long and short range effects of mature and proBDNF signalling upon neuronal structure. Katrin Deinhardt, et al. Neuropharmacology. ;76(0 0):10.1016/j.neuropharm.2013.04.054. PMC3789860, Fig. 3
Candidate Homo sapiens genes, from OCR of the figure and alias matching: BDNF, RHOA, TRIO

Caption: BDNF and its precursor signal locally (curved arrows) as well as over long distances (straight arrows) to modify neuronal morphology. (A) BDNF-TrkB elicit a retrograde Erk1/2 signal (1) to initiate immediate early gene expression (2). Continuing BDNF-TrkB signalling stabilises one of the immediate early genes, MKP-1, through phosphorylation and thus locally inhibits Jnk signalling (3), leading to collateral branch formation. (B) In absence of TrkB, BDNF signals through p75NTR to (1) dampen TrkA signaling, (2) activate the RhoA/ROCK pathway and (3) activate caspase-6 to initiate axonal degeneration. (C) ProBDNF signals through p75NTR to (1) activate the RhoA-ROCK pathway or inactivate (2) Rac and (3) fascin to initiate growth cone collapse.
